EC 1.21.4.2: glycine reductase (BRENDA) (part 2 of 2)

Protein in Peptoclostridium acidaminophilum al-2: studied in [Schneeberger 1999]
Natural substrates and products in Peptoclostridium acidaminophilum al-2: acetyl phosphate + NH3 + thioredoxin disulfide + H2O -> glycine + phosphate + thioredoxin [Schneeberger 1999]

Protein in Treponema denticola CDK: studied in [Rother 2001]
Natural substrates and products in Treponema denticola CDK: acetyl phosphate + NH3 + thioredoxin disulfide + H2O -> glycine + phosphate + thioredoxin [Rother 2001]

Protein in Brachyspira pilosicoli: in Brachyspira pilosicoli glycine reductase is part of a glycine reductase complex system consisting of cluster of nine genes [Wanchanthuek 2010]
Names used in Brachyspira pilosicoli: glycine reductase [Wanchanthuek 2010]

Protein in Desulfovibrio desulfuricans / Desulfovibrio desulfuricans G11: studied in [Sanchez-Andrea 2020]
Natural substrates and products in Desulfovibrio desulfuricans / Desulfovibrio desulfuricans G11: glycine + phosphate + thioredoxin -> acetyl phosphate + NH3 + thioredoxin disulfide + H2O [Sanchez-Andrea 2020]

Protein in Clostridioides difficile 630: grdA (Q185M6) (selenium-containing subunit GrdA) [Bouillaut 2013]

References:
[Schneeberger 1999] Schneeberger, A.; Frings, J.; Schink, B. Net synthesis of acetate from CO2 by Eubacterium acidaminophilum through the glycine reductase pathway (1999), FEMS Microbiol. Lett., 177, 1-6.
[Rother 2001] Rother, M.; Bock, A.; Wyss, C. Selenium-dependent growth of Treponema denticola: evidence for a clostridial-type glycine reductase (2001), Arch. Microbiol., 177, 113-116.
[Wanchanthuek 2010] Wanchanthuek, P.; Bellgard, M.; La, T.; Ryan, K.; Moolhuijzen, P.; Chapman, B.; Black, M.; Schibeci, D.; Hunter, A.; Barrero, R.; Phillips, N.; Hampson, D. The complete genome sequence of the pathogenic intestinal spirochete Brachyspira pilosicoli and comparison with other Brachyspira genomes (2010), PLoS ONE, 5, e11455.
[Bouillaut 2013] Bouillaut, L.; Self, W.T.; Sonenshein, A.L. Proline-dependent regulation of Clostridium difficile Stickland metabolism (2013), J. Bacteriol., 195, 844-854.
[Sanchez-Andrea 2020] Sanchez-Andrea, I.; Guedes, I.; Hornung, B.; Boeren, S.; Lawson, C.; Sousa, D.; Bar-Even, A.; Claassens, N.; Stams, A. The reductive glycine pathway allows autotrophic growth of Desulfovibrio desulfuricans (2020), Nat. Commun., 11, 5090.